Curated chemical-gene interactions, Comparative Toxicogenomics Database
Organism: Homo sapiens

Effects on cell and tissue processes:
- the compound affects cholesterol metabolic process, in Serum (PMID 22421054)
- the compound results in increased gene expression, in Plasma (PMID 26758679)
- [Vehicle Emissions results in increased abundance of the compound] which affects micronucleus organization, in Blood, Lymphocytes (PMID 25370840)
- the compound results in decreased respiratory system process, in Lung (PMID 24500378, 26636906)

Compound: 2-hydroxyfluorene (MeSH C477779)
